Organism: Homo sapiens
Source: UniProt family, subfamily

Members (4):
ATP2B1, ATP2B2, ATP2B3, ATP2B4

Category: Type IIB